Pseudechis venom
organism not stated, Comparative Toxicogenomics Database, MeSH C026235

Effects on cell and tissue processes:
- prinomastat inhibits the reaction [Pseudechis venom results in decreased blood coagulation], in Plasma (PMID 35788045)
- Pseudechis venom results in decreased blood coagulation, in Plasma (PMID 35788045)
- varespladib inhibits the reaction [Pseudechis venom results in decreased blood coagulation], in Plasma (PMID 35788045)
- [varespladib results in decreased response to anticoagulant] which results in decreased susceptibility to Pseudechis venom, in Plasma (PMID 35788045)
